Pathway: peptidoglycan biosynthesis
Organism: Burkholderia multivorans (strain ATCC 17616 / 249)

Class: Cell wall biogenesis

Member: D-alanine--D-alanine ligase, gene ddl (Bmul_2834), UniProt A9AI94, EC 6.3.2.4
  2 D-alanine + ATP = D-alanyl-D-alanine + ADP + phosphate + H(+) [RHEA:11224]
  Cofactors: Mg(2+), Mn(2+)
  Location: Cytoplasm
  Evidence for the pathway: by sequence model
Member: Phospho-N-acetylmuramoyl-pentapeptide-transferase, gene mraY (Bmul_2839), UniProt A9AJ19, EC 2.7.8.13
  UDP-N-acetyl-alpha-D-muramoyl-L-alanyl-gamma-D-glutamyl-meso-2,6-diaminopimeloyl-D-alanyl-D-alanine + di-trans,octa-cis-undecaprenyl phosphate = di-trans,octa-cis-undecaprenyl diphospho-N-acetyl-alpha-D-muramoyl-L-alanyl-D-glutamyl-meso-2,6-diaminopimeloyl-D-alanyl-D-alanine + UMP [RHEA:28386]
  Cofactors: Mg(2+)
  Location: Cell inner membrane; Multi-pass membrane protein
  Function: Catalyzes the initial step of the lipid cycle reactions in the biosynthesis of the cell wall peptidoglycan: transfers peptidoglycan precursor phospho-MurNAc-pentapeptide from UDP-MurNAc-pentapeptide onto the lipid carrier undecaprenyl phosphate, yielding undecaprenyl-pyrophosphoryl-MurNAc-pentapeptide, known as lipid I.
  Evidence for the pathway: by sequence model
Member: Biosynthetic peptidoglycan transglycosylase, gene mtgA (Bmul_2771), UniProt A9AI31, EC 2.4.99.28
  [GlcNAc-(1->4)-Mur2Ac(oyl-L-Ala-gamma-D-Glu-L-Lys-D-Ala-D-Ala)](n)-di-trans,octa-cis-undecaprenyl diphosphate + beta-D-GlcNAc-(1->4)-Mur2Ac(oyl-L-Ala-gamma-D-Glu-L-Lys-D-Ala-D-Ala)-di-trans,octa-cis-undecaprenyl diphosphate = [GlcNAc-(1->4)-Mur2Ac(oyl-L-Ala-gamma-D-Glu-L-Lys-D-Ala-D-Ala)](n+1)-di-trans,octa-cis-undecaprenyl diphosphate + di-trans,octa-cis-undecaprenyl diphosphate + H(+) [RHEA:23708]
  Location: Cell inner membrane; Single-pass membrane protein
  Evidence for the pathway: by sequence model
Member: UDP-N-acetylenolpyruvoylglucosamine reductase, gene murB (Bmul_0742), UniProt A9AGJ5, EC 1.3.1.98
  UDP-N-acetyl-alpha-D-muramate + NADP(+) = UDP-N-acetyl-3-O-(1-carboxyvinyl)-alpha-D-glucosamine + NADPH + H(+) [RHEA:12248]
  Cofactors: FAD
  Location: Cytoplasm
  Evidence for the pathway: by sequence model
Member: UDP-N-acetylmuramate--L-alanine ligase, gene murC (Bmul_2835), UniProt A9AI95, EC 6.3.2.8
  UDP-N-acetyl-alpha-D-muramate + L-alanine + ATP = UDP-N-acetyl-alpha-D-muramoyl-L-alanine + ADP + phosphate + H(+) [RHEA:23372]
  Location: Cytoplasm
  Function: Cell wall formation.
  Evidence for the pathway: by sequence model
Member: UDP-N-acetylmuramoylalanine--D-glutamate ligase, gene murD (Bmul_2838), UniProt A9AJ18, EC 6.3.2.9
  UDP-N-acetyl-alpha-D-muramoyl-L-alanine + D-glutamate + ATP = UDP-N-acetyl-alpha-D-muramoyl-L-alanyl-D-glutamate + ADP + phosphate + H(+) [RHEA:16429]
  Location: Cytoplasm
  Function: Cell wall formation. Catalyzes the addition of glutamate to the nucleotide precursor UDP-N-acetylmuramoyl-L-alanine (UMA).
  Evidence for the pathway: by sequence model
Member: UDP-N-acetylglucosamine--N-acetylmuramyl-(pentapeptide) pyrophosphoryl-undecaprenol N-acetylglucosamine transferase, gene murG (Bmul_2836), UniProt A9AI96, EC 2.4.1.227
  di-trans,octa-cis-undecaprenyl diphospho-N-acetyl-alpha-D-muramoyl-L-alanyl-D-glutamyl-meso-2,6-diaminopimeloyl-D-alanyl-D-alanine + UDP-N-acetyl-alpha-D-glucosamine = di-trans,octa-cis-undecaprenyl diphospho-[N-acetyl-alpha-D-glucosaminyl-(1->4)]-N-acetyl-alpha-D-muramoyl-L-alanyl-D-glutamyl-meso-2,6-diaminopimeloyl-D-alanyl-D-alanine + UDP + H(+) [RHEA:31227]
  Location: Cell inner membrane; Peripheral membrane protein; Cytoplasmic side
  Function: Cell wall formation. Catalyzes the transfer of a GlcNAc subunit on undecaprenyl-pyrophosphoryl-MurNAc-pentapeptide (lipid intermediate I) to form undecaprenyl-pyrophosphoryl-MurNAc-(pentapeptide)GlcNAc (lipid intermediate II).
  Evidence for the pathway: by sequence model
